Pathway figure: Physical exercise-mediated neuroprotective mechanisms in Parkinson's disease, Alzheimer's disease, and epilepsy
Paper: Physical exercise-mediated neuroprotective mechanisms in Parkinson's disease, Alzheimer's disease, and epilepsy. R.A. Pinho, et al. Braz J Med Biol Res. 2024 Nov 25;57(NA). PMC11653477, F1
Automatic matches of the figure's words to Homo sapiens gene names (unchecked): BDNF, SIRT1, KEAP1, IGF1

Caption: Molecular mechanisms induced by long-term exercise in the brain’s adaptive responses. This schematic represents the differential pathways activated in the brain as a response to aerobic and resistance training. The aerobic exercise triggers the release of muscle-derived exerkines, which in turn enhance the expression of brain-derived neurotrophic factor (BDNF) via the PI3K/AKT signaling pathway. This cascade promotes neural survival and synaptic plasticity through multiple intermediates mediated by TrkB receptor. Additionally, the Sirt1/PGC1α pathway regulates antioxidant gene transcription via NRF2/ARE to combat oxidative stress. In response to resistance training, two parallel yet distinct pathways are initiated, involving IGF1/AKT signaling and lactate-activated sirtuins, which converge on BDNF synthesis and activate epigenetic regulators involved in DNA repair, thereby enhancing neuronal resilience
